Reaction pattern (SMIRKS) and its reactant and product patterns
[#8-]-[#6](=O)-[c:2](:[c:9]):[c:3](-[#17,#35,#53]):[c:10]
[#8]-[c:2](:[c:9]):[c:3](-[#8]):[c:10]

Rule 1-Carboxy-2-haloaromatic > 1,2-Dihydroxyaromatic: [#8-]-[#6](=O)-[c:2](:[c:9]):[c:3](-[#17,#35,#53]):[c:10]>>[#8]-[c:2](:[c:9]):[c:3](-[#8]):[c:10]